Pathway: protoporphyrin-IX biosynthesis
Organism: Alteromonas mediterranea (strain DSM 17117 / CIP 110805 / LMG 28347 / Deep ecotype)

Class: Porphyrin-containing compound metabolism

Sub-pathway: 5-aminolevulinate from L-glutamyl-tRNA(Glu)
Step 2 of 2: Glutamate-1-semialdehyde 2,1-aminomutase, gene hemL (MADE_1002445), UniProt B4S0D0, EC 5.4.3.8
  (S)-4-amino-5-oxopentanoate = 5-aminolevulinate [RHEA:14265]
  Cofactors: pyridoxal 5'-phosphate
  Location: Cytoplasm
  Evidence for the pathway: by sequence model
